lephetamine
Homo sapiens, Comparative Toxicogenomics Database, MeSH C011896

Interactions in context:
- CYP1A2 protein results in decreased alkylation of lephetamine (PMID 26276083)
- CYP2B6 protein results in decreased alkylation of lephetamine (PMID 26276083)
- CYP2C19 protein results in decreased alkylation of lephetamine (PMID 26276083)
- CYP2D6 protein results in decreased alkylation of lephetamine (PMID 26276083)
- CYP3A4 protein results in decreased alkylation of lephetamine (PMID 26276083)
